Pathway: riboflavin biosynthesis
Organism: Staphylococcus epidermidis (strain ATCC 12228 / FDA PCI 1200)

Class: Cofactor biosynthesis

Sub-pathway: 2-hydroxy-3-oxobutyl phosphate from D-ribulose 5-phosphate
Step 1 of 1: Riboflavin biosynthesis protein RibBA, gene ribBA (SE_1439), UniProt Q8CNU2, EC 4.1.99.12, 3.5.4.25
  D-ribulose 5-phosphate = (2S)-2-hydroxy-3-oxobutyl phosphate + formate + H(+) [RHEA:18457]
  GTP + 4 H2O = 2,5-diamino-6-hydroxy-4-(5-phosphoribosylamino)-pyrimidine + formate + 2 phosphate + 3 H(+) [RHEA:23704]
  Cofactors: Mg(2+), Mn(2+), Zn(2+)
  Function: Catalyzes the conversion of D-ribulose 5-phosphate to formate and 3,4-dihydroxy-2-butanone 4-phosphate.
  Function: Catalyzes the conversion of GTP to 2,5-diamino-6-ribosylamino-4(3H)-pyrimidinone 5'-phosphate (DARP), formate and pyrophosphate.
  Evidence for the pathway: by sequence model

Sub-pathway: 5-amino-6-(D-ribitylamino)uracil from GTP
Step 1 of 4: Riboflavin biosynthesis protein RibBA, gene ribBA (SE_1439), UniProt Q8CNU2, EC 4.1.99.12, 3.5.4.25
  D-ribulose 5-phosphate = (2S)-2-hydroxy-3-oxobutyl phosphate + formate + H(+) [RHEA:18457]
  GTP + 4 H2O = 2,5-diamino-6-hydroxy-4-(5-phosphoribosylamino)-pyrimidine + formate + 2 phosphate + 3 H(+) [RHEA:23704]
  Cofactors: Mg(2+), Mn(2+), Zn(2+)
  Function: Catalyzes the conversion of D-ribulose 5-phosphate to formate and 3,4-dihydroxy-2-butanone 4-phosphate.
  Function: Catalyzes the conversion of GTP to 2,5-diamino-6-ribosylamino-4(3H)-pyrimidinone 5'-phosphate (DARP), formate and pyrophosphate.
  Evidence for the pathway: by sequence model

Sub-pathway: riboflavin from 2-hydroxy-3-oxobutyl phosphate and 5-amino-6-(D-ribitylamino)uracil
Step 1 of 2: 6,7-dimethyl-8-ribityllumazine synthase, gene ribH (SE_1438), UniProt Q8CNU3, EC 2.5.1.78
  (2S)-2-hydroxy-3-oxobutyl phosphate + 5-amino-6-(D-ribitylamino)uracil = 6,7-dimethyl-8-(1-D-ribityl)lumazine + phosphate + 2 H2O + H(+) [RHEA:26152]
  Function: Catalyzes the formation of 6,7-dimethyl-8-ribityllumazine by condensation of 5-amino-6-(D-ribitylamino)uracil with 3,4-dihydroxy-2-butanone 4-phosphate. This is the penultimate step in the biosynthesis of riboflavin.
  Evidence for the pathway: by sequence model
